A KEGG ortholog group

Pathways:
  PI3K-Akt signaling pathway (map04151)
  Cornified envelope formation (map04382)
  Focal adhesion (map04510)
  ECM-receptor interaction (map04512)
  Integrin signaling (map04518)
  Toxoplasmosis (map05145)
  Amoebiasis (map05146)
  Human papillomavirus infection (map05165)
  Pathways in cancer (map05200)
  Small cell lung cancer (map05222)

Diseases:
  Epidermolysis bullosa, junctional (H00586)
  Amelogenesis imperfecta (H00615)

Name of this ortholog: laminin, beta 3
KEGG ortholog K06244
Symbol: LAMB3

Genes in model organisms:
  Homo sapiens (human): LAMB3
  Mus musculus (house mouse): Lamb3
  Rattus norvegicus (rat): Lamb3
  Danio rerio (zebrafish): lamb3

References:
  Gerecke DR et al. The complete primary structure for a novel laminin chain, the laminin B1k chain. J Biol Chem 269:11073-80 (1994) PMID:7512558
  Durbeej M. Laminins. Cell Tissue Res 339:259-68 (2010) doi:10.1007/s00441-009-0838-2
